An enzyme

This enzyme is Deleted entry.
EC 1.2.7.2
Class: Oxidoreductases > Acting on the aldehyde or oxo group of donors > With an iron-sulfur protein as acceptor

Comment
  Deleted entry: 2-oxobutyrate synthase. Now included with EC 1.2.7.1, pyruvate synthase.

History
  EC 1.2.7.2 created 1972, deleted 2013
